Class: enzyme

Members:
- serine/threonine kinase like domain containing 1: STKLD1 (serine/threonine kinase like domain containing 1)
- dual serine/threonine and tyrosine protein kinase: DSTYK (dual serine/threonine and tyrosine protein kinase)
- serine/threonine kinase 31: STK31 (serine/threonine kinase 31)
- U2AF homology motif kinase 1: UHMK1 (U2AF homology motif kinase 1)

Target family: Other-unique family